Organism: Laribacter hongkongensis (strain HLHK9)

Member: Malonyl-[acyl-carrier protein] O-methyltransferase, gene bioC (LHK_03114), UniProt C1D5S5, EC 2.1.1.197
  malonyl-[ACP] + S-adenosyl-L-methionine = malonyl-[ACP] methyl ester + S-adenosyl-L-homocysteine [RHEA:17105]
  Function: Converts the free carboxyl group of a malonyl-thioester to its methyl ester by transfer of a methyl group from S-adenosyl-L-methionine (SAM). It allows to synthesize pimeloyl-ACP via the fatty acid synthetic pathway.
  Evidence for the pathway: by sequence model

Pathway: biotin biosynthesis (cofactor biosynthesis) in Laribacter hongkongensis (strain HLHK9).
